Pathway figure: Curcumin’s targets intracellular components implicated in cell proliferation signaling pathway in prostate cancer cells
Paper: Chemopreventive potential of curcumin in prostate cancer. Marie-Hélène Teiten, et al. Genes Nutr. 2010 Mar;5(1):61-74. PMC2820199, Fig. 4
Candidate Homo sapiens genes, from OCR of the figure and alias matching: EGFR, CDK2, MTOR

Caption: Curcumin’s targets intracellular components implicated in cell proliferation signaling pathway in prostate cancer cells. Curcumin highly repressed the EGFR and VEGFR signaling pathways as well as cyclins implicated in cell cycle regulation in prostate cancer cells. Arrow line represented induction/activation and blunt-ended line represented repression/inactivation. This figure was generated by using ScienceSlides software with modifications
